OptFlux repository model iLB1027: Sulfur metabolism
Organism: an organism that the file does not name
6 reactions and 6 genes.
The model file names no subsystems; reactions are grouped by the subsystem or pathway that their identifiers have in BiGG, VMH, KEGG or MetaCyc, so a group may be only a fragment of its pathway.

1. 3",5"-Bisphosphate nucleotidase (paps), EC 3.1.3.7
   3-Phosphoadenylyl sulfate + H2O → Adenylyl sulfate + Phosphate  (chloroplast)
   Genes: G_305812

2. phosphoadenosine-phosphosulfate reductase, EC 1.8.4.8
   3-Phosphoadenylyl sulfate + Thioredoxin, reduced → Sulfite + Adenosine 3,5-bisphosphate + Thioredoxin disulfide, oxidized + 2 H+  (chloroplast)
   Genes: G_305584

3. 3",5"-Bisphosphate nucleotidase (pap), EC 3.1.3.7, 3.1.3.97
   Adenosine 3,5-bisphosphate + H2O → Phosphate + AMP  (chloroplast)
   Genes: G_305812

4. Sulfite reductase (ferredoxin)
   Sulfite + 7 H+ + 6 Ferredoxin (reduced) [2Fe-2S] → 3 H2O + 6 Ferredoxin (oxidized) [2Fe-2S] + Hydrogen sulfide  (chloroplast)
   Genes: G_304850

5. Spermine: oxygen oxidoreductase
   Oxygen + Spermine + H2O → Hydrogen peroxide + Spermidine + beta-Aminopropion aldehyde  (cytoplasm)
   Genes: G_309691 or G_303625

6. Sulfite oxidase, mitochondria, EC 1.8.3.1
   H2O + Oxygen + Sulfite → Sulfate + Hydrogen peroxide  (mitochondrion)
   Genes: G_309792

Genes: G_304850, G_305812, G_305584, G_309691, G_303625, G_309792